# FLT4-NRP2-VEGFC complex

Organism: Homo sapiens
Source: CORUM
Cell line: HEK293T cells
Purification: anti tag coimmunoprecipitation
Reference: PMID 16621967

Both, VEGF-C- and VEGF-D, bind to the coreceptor NRP2 and colocalize together with VEGFR-3 (FLT4)-NRP2 complexes in endocytic vesicles. Stimulation with VEGF-C- and VEGF-D induce the internalization of VEGFR-3 (FLT4) and NRP2 in endocytic vesicles (PMID: 16816121). The association of VEGFR-3 (FLT4) with the coreceptor NRP2 was slightly increased in the presence of VEGF-C but not in the presence of VEGF-A, indicating that NRP2 associates with VEGFR-3 in a ligand-dependent and -independent manner in HEK cells. The ligand-dependent association is much more efficient in endothelial cells than in HEK cells. Addition of SEMA3F, another ligand for NRP2, inhibits human endothelial cell migration induced by VEGF-A and VEGF-C, indicating that signaling through the NRP2-VEGFR-3 complex is required for optimal endothelial cell migration induced by VEGF-C (PMID: 16621967).

Subunits (3):
- FLT4 (fms related receptor tyrosine kinase 4): Vascular endothelial growth factor receptor 3
- NRP2 (neuropilin 2): Neuropilin-2
- VEGFC (vascular endothelial growth factor C): Vascular endothelial growth factor C

Synonyms: NRP2-VEGFC-VEGFR3 complex
Functions: cell surface receptor protein tyrosine kinase signaling pathway; regulation of cell migration; cellular response to vascular endothelial growth factor stimulus; vascular endothelial growth factor signaling pathway; regulation of angiogenesis; vascular endothelial growth factor receptor signaling pathway; regulation of lymphangiogenesis
